MNXR189376: taxadiene 5alpha-hydroxylase

Reaction: reduced [NADPH--hemoprotein reductase] (MNXM1090405) + taxa-4(5),11(12)-diene (MNXM1780) + O2 (MNXM735438) = oxidized [NADPH--hemoprotein reductase] (MNXM1090406) + taxa-4(20),11-dien-5alpha-ol (MNXM1295) + H2O (WATER)
Not balanced or not checked.
Compounds:
- reduced [NADPH--hemoprotein reductase] (MNXM1090405; rheaG:11964)
- taxa-4(5),11(12)-diene (MNXM1780; chebi:30037), C20H32, charge 0, SMILES CC1=CCC[C@@]2(C)CCC3=C(C)CC[C@@H](C[C@H]12)C3(C)C
- O2 (MNXM735438; chebi:15379), O2, charge 0, SMILES O=O
- oxidized [NADPH--hemoprotein reductase] (MNXM1090406; rheaG:11965)
- taxa-4(20),11-dien-5alpha-ol (MNXM1295; chebi:30038), C20H32O, charge 0, SMILES C=C1[C@H]2C[C@@H]3CCC(C)=C(CC[C@]2(C)CC[C@@H]1O)C3(C)C
- H2O (WATER; mnx:WATER), H2O, charge 0, SMILES [H]O[H]
EC numbers: 1.14.14.176 (taxadiene 5alpha-hydroxylase)

The same reaction in each source database:
- Rhea 14049: taxa-4(5),11(12)-diene + reduced [NADPH--hemoprotein reductase] + O2 = taxa-4(20),11-dien-5alpha-ol + oxidized [NADPH--hemoprotein reductase] + H2O + H(+)
